Pathway: adenosylcobalamin biosynthesis
Organism: Shewanella sp. (strain MR-7)

Class: Cofactor biosynthesis

Sub-pathway: adenosylcobalamin from cob(II)yrinate a,c-diamide
Step 7 of 7: Adenosylcobinamide-GDP ribazoletransferase, gene cobS (Shewmr7_3179), UniProt Q0HRU2, EC 2.7.8.26
  alpha-ribazole + adenosylcob(III)inamide-GDP = adenosylcob(III)alamin + GMP + H(+) [RHEA:16049]
  alpha-ribazole 5'-phosphate + adenosylcob(III)inamide-GDP = adenosylcob(III)alamin 5'-phosphate + GMP + H(+) [RHEA:23560]
  Cofactors: Mg(2+)
  Location: Cell inner membrane; Multi-pass membrane protein
  Evidence for the pathway: by sequence model
